Organism: Homo sapiens
Category: Metabolite Pathway / Drug Action

Summary
Emedastine is an H1-antihistamine used topically to manage symptoms of allergic conjunctivitis.. H1-antihistamines interfere with the agonist action of histamine at the H1 receptor and are administered to attenuate inflammatory process in order to treat conditions such as allergic rhinitis, allergic conjunctivitis, and urticaria. H1-antihistamines act on H1 receptors in T-cells to inhibit the immune response, in blood vessels to constrict dilated blood vessels, and in smooth muscles of lungs and intestines to relax those muscles. Allergies causes blood vessel dilation which causes swelling (edema) and fluid leakage. Emedastine inhibits the H1 histamine receptor on blood vessel endothelial cells. This normally activates the Gq signalling cascade which activates phospholipase C which catalyzes the production of Inositol 1,4,5-trisphosphate (IP3) and Diacylglycerol (DAG). Because of the inhibition, IP3 doesn't activate the release of calcium from the sarcoplasmic reticulum, and DAG doesn't activate the release of calcium into the cytosol of the endothelial cell. This causes a low concentration of calcium in the cytosol, and it, therefore, cannot bind to calmodulin. Calcium bound calmodulin is required for the activation of the calmodulin-binding domain of nitric oxide synthase. The inhibition of nitric oxide synthesis prevents the activation of myosin light chain phosphatase. This causes an accumulation of myosin light chain-phosphate which causes the muscle to contract and the blood vessel to constrict, decreasing the swelling and fluid leakage from the blood vessels caused by allergens.

Proteins
Protein kinase C alpha type (PRKCA, P17252); Histamine H1 receptor (HRH1, P35367); Nitric oxide synthase, endothelial (NOS3, P29474); Voltage-dependent P/Q-type calcium channel subunit alpha-1A (CACNA1A, O00555); Voltage-dependent L-type calcium channel subunit beta-1 (CACNB1, Q02641); Voltage-dependent calcium channel subunit alpha-2/delta-2 (CACNA2D2, Q9NY47); Inositol 1,4,5-trisphosphate receptor type 1 (ITPR1, Q14643); Myosin light chain 3 (MYL3, P08590); Calmodulin-1 (CALM1, P0DP23); Myosin light chain kinase, smooth muscle (MYLK, Q15746); Phospholipase; Calmodulin

Genes in the diagram
GNAQ, PLCB1, PPP1CB

Compounds and other labels in the diagram
Activation; Calcium; Citrulline; diacylglycerol; Emedastine; FAD; Flavin Mononucleotide; Histamine; Hydrogen Ion; Inhibition; Inositol 1,4,5-trisphosphate; L-Arginine; Magnesium; Manganese; NADP; NADPH; Nitric oxide; Oxygen; Phosphatidylinositol 4,5-bisphosphate; Protein; Tetrahydrobiopterin; Water

References
PMID 22035879, PMID 7913608, PMID 2174351, PMID 26499181, PMID 2890562, PMID 6701456, PMID 6387510, PMID 1678430, PMID 4074605, PMID 6449094, PMID 6385987, PMID 7925473, PMID 12508121, PMID 3417683, PMID 3357795, PMID 2789520, PMID 11118617

Pathway: Emedastine H1-Antihistamine Blood Vessel Constriction Action Pathway (SMP0174995)